GBAF (SWI/SNF) ATP-dependent chromatin remodeling complex, ACTL6B-BICRAL-SMARCA4 variant
Organism: Homo sapiens
Complex Portal accession: CPX-4226
Also called: GBAF complex; non-canonical SWI/SNF complex; non-canonical BAF complex; mammalian SWI/SNF complex; GBAF ATP-dependent chromatin remodeling complex; SWI/SNF ATP-dependent chromatin remodelling complex; GBAF chromatin remodeling complex; SWI/SNF complex; SWItch/Sucrose Non-Fermentable complex; BAF complex; mSWI/SNF complex; BRG1-associated factors complex; GLTSCR1L-containing chromatin remodeling complex; ncBAF complex; non-canonical BRD9-containing BAF chromatin remodeling complex

An ATP-dependent chromatin remodeling complex that is predominately recruited to CTCF (P49711), KLF4 (O43474) and Sp5-dependent targets sites, promoters and enhancers, depending on cell type. Targeted to chromatin, especially to H3K27ac, H3K4me1 and H3K4me3 markers, via by the bromo domain of its BRD9 subunit. Recruitment may be aided by BRD4 (O60885), especially in embryonic stem cells (ESC). Acts predominantly as a transcriptional activator that regulates tissue development, cell differentiation and cell proliferation and maintains naive pluripotency in ESC. Mutation is several subunits are linked to various cancers. SS18-SSX fusion gene is a hallmark for synovial sarcoma and malignant rhabdoid tumour.

Properties: The SWI/SNF complexes have been reported as consisting of 8 to 14 subunits. It is likely that the two ATPases, SMARCA4/BRG1and SMARCA2/BRM, do not co-occur in the same complex. It is unclear if the 3 BCL7 protein occur in the same complex or form further variants. May contain 2 instances of subunit SMARCC1. Closely related to BICRA (GLTSCR1) variant (CPX-4225). Distinguished from the canonical SWI/SNF complexes by the inclusion of BCL7A/B/C, BICRA, BRD9 and SS18 and lack of canonical core subunits ARID1A/B (O14497/Q8NFD5), DPF2 (Q92785), SMARCB1 (Q12824), or SMARCE1 (Q969G3).

Gene Ontology: positive regulation of cell population proliferation (GO:0008284); GBAF complex (GO:0140288); chromatin remodeling (GO:0006338); ATPase activity (GO:0016887); chromatin (GO:0000785); ATP binding (GO:0005524); negative regulation of cell differentiation (GO:0045596); regulation of transcription from RNA polymerase II promoter (GO:0006357); positive regulation of stem cell population maintenance (GO:1902459); ATPase-dependent chromatin remodeler activity (GO:0140658)

Components:
- ACTL6B (Actin-like protein 6B, UniProt O94805)
- SMARCA4 (SWI/SNF-related matrix-associated actin-dependent regulator of chromatin subfamily A member 4, UniProt P51532)
- ACTB (Actin, cytoplasmic 1, UniProt P60709)
- SS18 (Protein SSXT, UniProt Q15532)
- BCL7A (B-cell CLL/lymphoma 7 protein family member A, UniProt Q4VC05)
- BICRAL (BRD4-interacting chromatin-remodeling complex-associated protein-like, UniProt Q6AI39)
- BCL7C (B-cell CLL/lymphoma 7 protein family member C, UniProt Q8WUZ0)
- SMARCC1 (SWI/SNF complex subunit SMARCC1, UniProt Q92922)
- SMARCD1 (SWI/SNF-related matrix-associated actin-dependent regulator of chromatin subfamily D member 1, UniProt Q96GM5)
- BCL7B (B-cell CLL/lymphoma 7 protein family member B, UniProt Q9BQE9)
- BRD9 (Bromodomain-containing protein 9, UniProt Q9H8M2)

Disease: Malignant rhabdoid tumour (MRT) [EFO:0005701]: a very aggressive form of tumour originally described as a variant of Wilms tumour, which is primarily a kidney tumour that occurs mainly in children.; Synovial sarcoma [EFO:0001376]: A malignant neoplasm characterized by the chromosomal translocation t(X;18)(p11;q11). It can occur at any age, but mainly affects young adults, more commonly males. Although any site can be affected, the vast majority of the cases arise in the deep soft tissues of extremities, especially around the knee. Microscopically, synovial sarcoma is classified as monophasic (with a spindle or epithelial cell component) or biphasic (with both spindle and epithelial cell components). Synovial sarcomas can recur or metastasize to the lungs, bones, and lymph nodes.; Cancer [MONDO:0004992]: a variety of mutations in several subunits can cause a wide range of cancers. Mutations in the BGM homologue BRG1 (P51532) are particularly linked to tumorigenesis.
EC: 3.6.4
Evidence: biological system reconstruction evidence based on inference from background scientific knowledge used in manual assertion (ECO:0005547)
References: PMID PPR59167, PMID 11790558, PMID 23644491, PMID 9843504, PMID 28408647, PMID 30397315, PMID 12620226, PMID 29374058, PMID 30510198